Text mining of the figure suggests these Homo sapiens genes: TGFB3, TGFB1, TGFB2

Caption: Local secretion of TGF-β generates myofibroblasts from endothelial cells, fibroblasts in adventitia, smooth muscle cells in media, and fibrocytes in the peripheral circulation. Myofibroblasts secrete cytokines (IL-17, IL-6) and chemokines that recruit inflammatory cells. Myofibroblasts also present antigen leading to activation and proliferation of T-cells. Cessation of inflammation is mediated by T-cell regulation (FOXP3 + cells). Genetic variation in TGF-β pathway genes may modulate this cascade either up (more damage) or down (less damage). ec: endothelial cell; e: internal elastic lamina; m: media; a: adventitia. EMT: endothelial/epithelial to mesenchymal transition, Treg: regulatory T-cell.
Paper: The role of TGF-β and myofibroblasts in the arteritis of Kawasaki disease. Chisato Shimizu, et al. Hum Pathol. ;44(2):189-198. PMC3518690, F7
Pathway figure: The role of TGFB and myofibroblasts in the arteritis of Kawasaki disease
